Ligand: Caproic acid
Organism: Homo sapiens

Receptors in cell-cell communication lists:
- FFAR2 (Free fatty acid receptor 2): listed by MetaLinksDB; metabolite binding; score 900